Caption: Labeling experiments shed critical light and it appears that at one point in the catalytic cycle the chiral ligand might dissociate from the Cu centre to cause lowering of e.e. a, Labeling experiments reveal that e.e. variations have different origins, depending on the nature of the aryl olefin involved. b, The most efficient catalytic cycle entails transition structure vii to afford ix with high enantioselectivity. However, a competitive pathway consistent with the experimental data involves dislodging the bis-phosphine ligand (iv →×→ xi) and formation of an achiral complex (xii) resulting in lower SN2’ selectivity and formation of rac-ix (via xiv or xv). c, Spectroscopic analysis (A–C, with L3c) reveals that there is considerable amount of free chiral ligand except at the Cu-alkyl stage of the catalytic cycle and at certain points competitive addition by an achiral Cu–B(pin) species can lead to lower SN2’ and enantioselectivity. Reducing the concentration of the alkene thus leads to higher e.e. See the , for details. pin, pinacolato; P, diaryl-phosphine ligand; P2, bis-phosphine ligand; R, PO(OEt)2 or CO2Ph; bis-phos., unbound bis-phosphine.
Paper: Mechanism-based enhancement of scope and enantioselectivity for reactions involving a copper-substituted stereogenic carbon centre. Jaehee Lee, et al. Nat Chem. 2018 Jan;10(1):99-108. PMC5753601, F2
Pathway figure: Mechanism-based enhancement of scope and enantioselectivity for reactions involving a copper-substituted stereogenic carbon centre
